Pathway figure: cAMP signaling pathway.Notes: Adenylate cyclase, which is a key enzyme located in the cell membrane, generates cAMP
Paper: A common signaling pathway is activated in erythroid cells expressing high levels of fetal hemoglobin: a potential role for cAMP-elevating agents in β-globin disorders. Tohru Ikuta, et al. J Blood Med. 2013;4:149-159. PMC3862583, F3
Text mining of the figure suggests these Homo sapiens genes: PRKAR1B, PRKAR2B, CREB3, PRKAR2A, CREB3L1, CREB3L2, ADCY9, ADCY4, ADCY10, PRKAR1A, ADCY1, CREB1, ADCY7, ATF1, PRKACG, CREB5, ADCY3, ATF2, CREM, ADCY5, ADCY8, ADCY2, PRKACA, CREB3L4, CREB3L3, ADCY6, PRKACB

Caption: cAMP signaling pathway.Notes: Adenylate cyclase, which is a key enzyme located in the cell membrane, generates cAMP. When cAMP binds to regulatory subunits of PKA, catalytic subunits are released. Catalytic subunits move to the nucleus and phosphorylate the CREB protein.Abbreviations: AC, adenylate cyclase; PKA, protein kinase; CREB, cAMP-response element binding.
